PSG4: innate immunity interactions
Curated in InnateDB. Organism: Homo sapiens.

EGR1 interacts with PSG4 (physical association; PSG4 dna). chromatin immunoprecipitation assay, prostate cancer cell line, PMID 19032775